Ortholog: prefoldin alpha subunit
KEGG ortholog K04797
Symbol: pfdA, PFDN5

[Functional classification]
* KEGG Orthology (KO) > Brite Hierarchies > Protein families: genetic information processing > Chaperones and folding catalysts
* Chaperones and folding catalysts > Heat shock proteins > GimC

[Genes in model organisms]
* Homo sapiens (human): PFDN5
* Mus musculus (house mouse): Pfdn5
* Drosophila melanogaster (fruit fly): Pfdn5
* Caenorhabditis elegans (nematode): pfd-5
* Saccharomyces cerevisiae (budding yeast): GIM5
* Arabidopsis thaliana (thale cress): PFD5
* Rattus norvegicus (rat): Pfdn5
* Danio rerio (zebrafish): pfdn5
* Schizosaccharomyces pombe (fission yeast): pfd5
* Oryza sativa japonica (Japanese rice): 4348957

[Cross-references]
* COG: COG1730

[References]
* Vainberg IE et al. Prefoldin, a chaperone that delivers unfolded proteins to cytosolic chaperonin. Cell 93:863-73 (1998) PMID:9630229
